A compound

Properties
  Formula: C11H16N5O7PS
  Exact mass: 393.0508
  Mol weight: 393.32

Reactions
  6-Thioguanosine monophosphate + S-Adenosyl-L-methionine <=> this compound + S-Adenosyl-L-homocysteine (R08246, EC 2.1.1.67)

Pathways
  Drug metabolism - other enzymes (map00983)

Name of this compound: 6-Methylthioguanosine monophosphate
KEGG compound C16620

Cross-references
  CAS: 34020-33-2
  PubChem: 51090946
  ChEBI: 80614
  J-GLOBAL: J437.667F
